Receptor: FOLR1
Organism: Homo sapiens
Protein name: Folate receptor alpha

Ligands in cell-cell communication lists:
5-Methyltetrahydrofolic acid: listed by MEBOCOST; metabolite transporter
AREG (Amphiregulin): listed by NicheNet v1; predicted
COPA (Coatomer subunit alpha): listed by NicheNet v1; predicted
Folic acid: listed by MEBOCOST; metabolite transporter; PMID 32581311
INS (Insulin): listed by NicheNet v1; predicted
TGFA (Protransforming growth factor alpha): listed by NicheNet v1; predicted
TYMP (Thymidine phosphorylase): listed by Qiao 2014